One subsystem of iEK1008, a genome-scale metabolic model of Mycobacterium tuberculosis H37Rv: 10 reactions and 10 genes.

1. 1D-myo-inositol 2-Acetamido-2-deoxy-D-glucopyranoside deacetylase
   H2O + 1D-myo-inositol 2-Acetamido-2-deoxy-D-glucopyranoside → Acetate + 1D-myo-inositol 2-deoxy-D-glucopyranoside  (cytosol)
   Genes: mshB

2. MSHAMID
   Bimane conjugated mycothiol (mtb) + H2O → Acetyl-cystine-bimane + 1D-myo-inositol 2-deoxy-D-glucopyranoside  (cytosol)
   Genes: mca

3. Mycothiol synthase
   Acetyl-CoA + Cys-1D-myo-inositol 2-deoxy-D-glucopyranoside → CoA + Mycothiol (reduced)  (cytosol)
   Genes: mshD

4. MDFDH
   Mycothiol conjugated methanol + NAD+ ⇌ H+ + Mycothiol conjugated aldehyde + NADH  (cytosol)
   Genes: mscR

5. PAPA2
   H+ + Palmitoyl-CoA (n-C16:0CoA) + Trehalose 2 sulfate → CoA + SL659  (cytosol)
   Genes: papA2

6. PAPA1
   Hydroxyphthioceranoyl-CoA + SL659 → CoA + SL1278 (SL-1 precursor)  (cytosol)
   Genes: papA1

7. MMPL8
   2 Hydroxyphthioceranoyl-CoA + SL1278 (SL-1 precursor) → 2 CoA + Sulfonated tetra-acyl trehalose  (cytosol)
   Genes: mmpL8

8. Adenylyl-sulfate kinase, EC 2.7.1.25
   Adenosine 5'-phosphosulfate + ATP → ADP + H+ + 3'-Phosphoadenylyl sulfate  (cytosol)
   Genes: Rv1286

9. 3'-Phospho-5'-adenylyl sulfate 3'-phosphohydrolase, EC 3.1.3.7
   H2O + 3'-Phosphoadenylyl sulfate → Adenosine 5'-phosphosulfate + Phosphate  (cytosol)
   Genes: cysQ

10. Adenosine 5'-phosphosulfate reductase;, EC 1.8.4.10
   Adenosine 5'-phosphosulfate + Reduced thioredoxin → AMP + 2 H+ + Sulfite + Oxidized thioredoxin  (cytosol)
   Genes: cysH

Subsystem: Sulfur metabolism